L-isoleucine biosynthesis in Acidithiobacillus ferrooxidans (strain ATCC 53993 / BNL-5-31) (Leptospirillum ferrooxidans (ATCC 53993))

Class: Amino-acid biosynthesis

Sub-pathway: L-isoleucine from 2-oxobutanoate
Step 2 of 4: Ketol-acid reductoisomerase (NADP(+)), gene ilvC (Lferr_0894), UniProt B5EP52, EC 1.1.1.86
  (2R)-2,3-dihydroxy-3-methylbutanoate + NADP(+) = (2S)-2-acetolactate + NADPH + H(+) [RHEA:22068]
  (2R,3R)-2,3-dihydroxy-3-methylpentanoate + NADP(+) = (S)-2-ethyl-2-hydroxy-3-oxobutanoate + NADPH + H(+) [RHEA:13493]
  Cofactors: Mg(2+)
  Function: Involved in the biosynthesis of branched-chain amino acids (BCAA). Catalyzes an alkyl-migration followed by a ketol-acid reduction of (S)-2-acetolactate (S2AL) to yield (R)-2,3-dihydroxy-isovalerate. In the isomerase reaction, S2AL is rearranged via a Mg-dependent methyl migration to produce 3-hydroxy-3-methyl-2-ketobutyrate (HMKB). In the reductase reaction, this 2-ketoacid undergoes a metal-dependent reduction by NADPH to yield (R)-2,3-dihydroxy-isovalerate.
  Evidence for the pathway: by sequence model
